Reaction: methylmenaquinone 7 (MNXM1755) + (S)-dihydroorotate (MNXM252) = methymenaquinol 7 (MNXM1843) + orotate (MNXM235)
Not balanced or not checked.
Compounds:
- methylmenaquinone 7 (MNXM1755; seedM:cpd17027)
- (S)-dihydroorotate (MNXM252; chebi:30864), C5H5N2O4, charge -1, SMILES O=C1C[C@@H](C(=O)[O-])NC(=O)N1
- methymenaquinol 7 (MNXM1843; seedM:cpd17026)
- orotate (MNXM235; chebi:30839), C5H3N2O4, charge -1, SMILES O=C1C=C(C(=O)[O-])NC(=O)N1

The same reaction in each source database:
- ModelSEED: S-Dihydroorotate + methylmenaquinone 7 = Orotate + methymenaquinol 7

Names: dihydro or otate dehydrogenase; DH or D8
EC numbers: 1.3.99.11 (Transferred entry: 1.3.5.2)
Source identifiers: ModelSEED rxn13691
MetaNetX MNXR137645
